Reactions and enzymes of one metabolic pathway
- nicotinate-nucleotide-dimethylbenzimidazole phosphoribosyltransferase (EC 2.4.2.21) [Escherichia coli K-12 cobT]; nicotinate D-ribonucleotide:phenol phospho-D-ribosyltransferase (EC 2.4.2.55): nicotinate D-ribonucleotide + phenol = nicotinate + phenyl 5-phospho-alpha-D-ribofuranoside
   note: natural substrates, nucleotide
   ids: MetaCyc RXN-14701; BRENDA BR50667
- adenosylcobinamide-GDP ribazoletransferase (EC 2.7.8.26) [Escherichia coli K-12 cobS]: adenosylcobinamide-GDP + phenyl ribotide phosphate = phenyl-Cobeta-adenosylcobamide 5'-phosphate + GMP + H+
   note: natural substrates
   ids: MetaCyc RXN-19296
- adenosylcobalamin/alpha-ribazole phosphatase (EC 3.1.3.73) [Escherichia coli K-12 cobC]: phenyl-Cobeta-adenosylcobamide 5'-phosphate + H2O = phenyl-Cobeta-adenosylcobamide + phosphate
   note: natural substrates
   ids: MetaCyc RXN-19315
Gene names in square brackets are Swiss-Prot proteins with that EC number.

Pathway: phenyl adenosylcobamide biosynthesis from adenosylcobinamide-GDP (MetaCyc pathway; reactions matched in BKMS-react)